Cisplatin (part 22 of 34)
Homo sapiens, Comparative Toxicogenomics Database, MeSH D002945

- [Cisplatin co-treated with jinfukang] results in decreased expression of SNORD12 mRNA (PMID 27392435)
- [Cisplatin co-treated with jinfukang] results in decreased expression of SNORD139 mRNA (PMID 27392435)
- [Cisplatin co-treated with jinfukang] results in decreased expression of SNORD15A mRNA (PMID 27392435)
- [Cisplatin co-treated with jinfukang] results in increased expression of SNORD16 mRNA (PMID 27392435)
- [Cisplatin co-treated with jinfukang] results in increased expression of SNORD1C mRNA (PMID 27392435)
- [Cisplatin co-treated with jinfukang] results in increased expression of SNORD22 mRNA (PMID 27392435)
- [Cisplatin co-treated with jinfukang] results in decreased expression of SNORD26 mRNA (PMID 27392435)
- [Cisplatin co-treated with jinfukang] results in increased expression of SNORD35B mRNA (PMID 27392435)
- [Cisplatin co-treated with jinfukang] results in decreased expression of SNORD47 mRNA (PMID 27392435)
- [Cisplatin co-treated with jinfukang] results in increased expression of SNORD5 mRNA (PMID 27392435)
- [Cisplatin co-treated with jinfukang] results in decreased expression of SNORD54 mRNA (PMID 27392435)
- [Cisplatin co-treated with jinfukang] results in decreased expression of SNORD57 mRNA (PMID 27392435)
- [Cisplatin co-treated with jinfukang] results in increased expression of SNORD58C mRNA (PMID 27392435)
- [Cisplatin co-treated with jinfukang] results in increased expression of SNORD60 mRNA (PMID 27392435)
- [Cisplatin co-treated with jinfukang] results in decreased expression of SNORD68 mRNA (PMID 27392435)
- [Cisplatin co-treated with jinfukang] results in decreased expression of SNORD87 mRNA (PMID 27392435)
- [Cisplatin co-treated with jinfukang] results in increased expression of SNORD95 mRNA (PMID 27392435)
- [Cisplatin co-treated with jinfukang] results in increased expression of SNORD97 mRNA (PMID 27392435)
- [Cisplatin co-treated with Panobinostat] affects the expression of SNRK mRNA (PMID 21791302)
- [Cisplatin co-treated with jinfukang] results in increased expression of SNRNP25 mRNA (PMID 27392435)
- [Cisplatin co-treated with jinfukang] results in decreased expression of SNRNP40 mRNA (PMID 27392435)
- [Cisplatin co-treated with jinfukang] results in decreased expression of SNRPD1 mRNA (PMID 27392435)
- [Piroxicam co-treated with Cisplatin] results in increased expression of SNRPD1 mRNA (PMID 21858171)
- [Cisplatin co-treated with jinfukang] results in decreased expression of SNRPF mRNA (PMID 27392435)
- [Cisplatin co-treated with jinfukang] results in decreased expression of SNTB1 mRNA (PMID 27392435)
- [Cisplatin co-treated with jinfukang] results in increased expression of SNX21 mRNA (PMID 27392435)
- [Cisplatin co-treated with jinfukang] results in decreased expression of SNX24 mRNA (PMID 27392435)
- [Cisplatin co-treated with jinfukang] results in decreased expression of SNX29 mRNA (PMID 27392435)
- [Cisplatin co-treated with jinfukang] results in increased expression of SNX33 mRNA (PMID 27392435)
- [Cisplatin co-treated with jinfukang] results in decreased expression of SOBP mRNA (PMID 27392435)
- [Cisplatin co-treated with jinfukang] results in increased expression of SOCS1 mRNA (PMID 27392435)
- [Cisplatin results in decreased susceptibility to Cisplatin] which affects the expression of SOCS1 mRNA (PMID 30871063)
- SOCS2 protein affects the susceptibility to Cisplatin (PMID 16217747)
- [Cisplatin co-treated with Quercetin] results in decreased expression of SOD1 mRNA (PMID 16082193)
- [Cisplatin results in decreased susceptibility to Cisplatin] which results in increased expression of SOD1 mRNA (PMID 30871063)
- [Quercetin co-treated with Cisplatin] results in increased expression of SOD1 mRNA (PMID 24999622)
- Cisplatin results in decreased expression of and results in increased acetylation of SOD2 protein (PMID 27722009)
- N-(oxo-5,6-dihydrophenanthridin-2-yl)-N,N-dimethylacetamide hydrochloride inhibits the reaction [Cisplatin results in decreased expression of and results in increased acetylation of SOD2 protein] (PMID 27722009)
- SOD2 protein results in decreased susceptibility to Cisplatin (PMID 17523305)
- SOD3 protein affects the susceptibility to Cisplatin (PMID 16217747)
- [Cisplatin co-treated with jinfukang] results in increased expression of SOX12 mRNA (PMID 27392435)
- [Cisplatin co-treated with Paclitaxel] results in increased expression of SOX2 mRNA (PMID 20705681)
- SOX2 protein affects the reaction [Arsenic Trioxide results in decreased susceptibility to Cisplatin] (PMID 29396848)
- [Cisplatin co-treated with jinfukang] results in increased expression of SOX21 mRNA (PMID 27392435)
- [Cisplatin co-treated with jinfukang] results in decreased expression of SOX4 mRNA (PMID 27392435)
- [Cisplatin co-treated with jinfukang] results in decreased expression of SOX6 mRNA (PMID 27392435)
- [Cisplatin co-treated with jinfukang] results in increased expression of SOX7 mRNA (PMID 27392435)
- [Cisplatin co-treated with jinfukang] results in decreased expression of SOX9 mRNA (PMID 27392435)
- Copper Sulfate inhibits the reaction [Cisplatin results in increased expression of SP1 mRNA] (PMID 24132751)
- SP100 protein results in decreased susceptibility to Cisplatin (PMID 16734730)
- SP110 protein results in decreased susceptibility to Cisplatin (PMID 16734730)
- [Cisplatin co-treated with jinfukang] results in decreased expression of SP2 mRNA (PMID 27392435)
- [Cisplatin co-treated with jinfukang] results in increased expression of SP9 mRNA (PMID 27392435)
- [Cisplatin co-treated with jinfukang] results in increased expression of SPAG8 mRNA (PMID 27392435)
- [Cisplatin co-treated with jinfukang] results in decreased expression of SPAG9 mRNA (PMID 27392435)
- [Cisplatin co-treated with jinfukang] results in decreased expression of SPARC mRNA (PMID 27392435)
- [Cisplatin co-treated with Paclitaxel] results in decreased expression of SPARC mRNA (PMID 20705681)
- [Cisplatin co-treated with jinfukang] results in decreased expression of SPATA13 mRNA (PMID 27392435)
- [Cisplatin co-treated with jinfukang] results in decreased expression of SPATA17 mRNA (PMID 27392435)
- [Cisplatin co-treated with jinfukang] results in increased expression of SPATA25 mRNA (PMID 27392435)
- [Cisplatin co-treated with jinfukang] results in increased expression of SPATA32 mRNA (PMID 27392435)
- [Cisplatin co-treated with jinfukang] results in increased expression of SPATA7 mRNA (PMID 27392435)
- Cisplatin inhibits the reaction [Piroxicam results in decreased expression of SPCS2 mRNA] (PMID 21858171)
- [Cisplatin co-treated with jinfukang] results in decreased expression of SPDL1 mRNA (PMID 27392435)
- [Cisplatin co-treated with jinfukang] results in decreased expression of SPHK1 mRNA (PMID 27392435)
- SPINT2 affects the susceptibility to Cisplatin (PMID 15756446)
- [Cisplatin co-treated with jinfukang] results in decreased expression of SPMAP2 mRNA (PMID 27392435)
- [Cisplatin co-treated with jinfukang] results in decreased expression of SPMIP6 mRNA (PMID 27392435)
- [Cisplatin co-treated with jinfukang] results in decreased expression of SPOCD1 mRNA (PMID 27392435)
- [Cisplatin co-treated with Paclitaxel] results in decreased expression of SPOCK1 mRNA (PMID 20705681)
- Cisplatin promotes the reaction [jinfukang results in decreased expression of SPOCK1 mRNA] (PMID 27392435)
- jinfukang promotes the reaction [Cisplatin results in decreased expression of SPOCK1 mRNA] (PMID 27392435)
- [Cisplatin co-treated with Paclitaxel] results in increased expression of SPOCK2 mRNA (PMID 20705681)
- SPON1 protein affects the susceptibility to Cisplatin (PMID 16217747)
- [Cisplatin co-treated with jinfukang] results in increased expression of SPP1 mRNA (PMID 27392435)
- [Cisplatin co-treated with jinfukang] results in increased expression of SPR mRNA (PMID 27392435)
- [Cisplatin co-treated with jinfukang] results in decreased expression of SPRED3 mRNA (PMID 27392435)
- [Cisplatin co-treated with jinfukang] results in increased expression of SPRY1 mRNA (PMID 27392435)
- [Cisplatin co-treated with jinfukang] results in decreased expression of SPRY2 mRNA (PMID 27392435)
- [Cisplatin co-treated with jinfukang] results in decreased expression of SPRY4 mRNA (PMID 27392435)
- [Cisplatin co-treated with jinfukang] results in increased expression of SPRYD4 mRNA (PMID 27392435)
- [Cisplatin co-treated with jinfukang] results in increased expression of SPSB2 mRNA (PMID 27392435)
- [Cisplatin co-treated with jinfukang] results in increased expression of SPSB3 mRNA (PMID 27392435)
- [Cisplatin co-treated with jinfukang] results in decreased expression of SPTBN1 mRNA (PMID 27392435)
- [Cisplatin co-treated with jinfukang] results in increased expression of SPTBN4 mRNA (PMID 27392435)
- [Cisplatin co-treated with jinfukang] results in decreased expression of SPTBN5 mRNA (PMID 27392435)
- SPTLC2 protein affects the susceptibility to Cisplatin (PMID 16217747)
- [Cisplatin co-treated with jinfukang] results in increased expression of SPTSSA mRNA (PMID 27392435)
- [Cisplatin co-treated with jinfukang] results in decreased expression of SPTY2D1 mRNA (PMID 27392435)
- [Cisplatin co-treated with jinfukang] results in decreased expression of SPX mRNA (PMID 27392435)
- 3-methyladenine affects the reaction [ginsenoside Rg3 affects the reaction [Cisplatin affects the expression of SQSTM1 protein]] (PMID 34423507)
- 3-methyladenine inhibits the reaction [Cisplatin results in decreased expression of SQSTM1 protein] (PMID 37700640)
- [acetyl-11-ketoboswellic acid co-treated with Cisplatin] results in increased expression of SQSTM1 protein (PMID 32562082)
- Chloroquine inhibits the reaction [Cisplatin results in decreased expression of SQSTM1 protein] (PMID 30550853)
- Cisplatin inhibits the reaction [Piroxicam results in decreased expression of SQSTM1 mRNA] (PMID 21858171)
- [Gefitinib co-treated with Cisplatin] results in decreased expression of SQSTM1 protein (PMID 25979647)
- ginsenoside Rg3 affects the reaction [Cisplatin affects the expression of SQSTM1 protein] (PMID 34423507)
- SQSTM1 protein results in decreased susceptibility to Cisplatin (PMID 21371883)
- [Cisplatin co-treated with jinfukang] results in increased expression of SRC mRNA (PMID 27392435)
- SRC protein results in decreased susceptibility to Cisplatin (PMID 21291860)
- [Cisplatin co-treated with jinfukang] results in increased expression of SRD5A3 mRNA (PMID 27392435)
- [Cisplatin co-treated with jinfukang] results in increased expression of SREBF1 mRNA (PMID 27392435)
- [Cisplatin co-treated with jinfukang] results in increased expression of SREBF2 mRNA (PMID 27392435)
- [Cisplatin co-treated with jinfukang] results in decreased expression of SRFBP1 mRNA (PMID 27392435)
- [Cisplatin co-treated with jinfukang] results in decreased expression of SRGAP1 mRNA (PMID 27392435)
- [Cisplatin co-treated with jinfukang] results in increased expression of SRGAP3 mRNA (PMID 27392435)
- Cisplatin affects the localization of and results in increased phosphorylation of SRPK2 protein (PMID 23613995)
- [Cisplatin affects the localization of SRPK2 protein] which results in increased phosphorylation of SRSF2 protein (PMID 21157427)
- [Cisplatin co-treated with jinfukang] results in increased expression of SRPX mRNA (PMID 27392435)
- [Cisplatin co-treated with jinfukang] results in decreased expression of SRPX2 mRNA (PMID 27392435)
- [Cisplatin co-treated with jinfukang] results in decreased expression of SRSF12 mRNA (PMID 27392435)
- Cisplatin inhibits the reaction [Piroxicam results in decreased expression of SRSF2 mRNA] (PMID 21858171)
- Cisplatin affects the reaction [Piroxicam results in decreased expression of SRSF3 mRNA] (PMID 21858171)
- [Cisplatin co-treated with jinfukang] results in increased expression of SRSF5 mRNA (PMID 27392435)
- [Cisplatin co-treated with jinfukang] results in increased expression of SRXN1 mRNA (PMID 27392435)
- [Cisplatin co-treated with jinfukang] results in decreased expression of SSBP2 mRNA (PMID 27392435)
- [Cisplatin co-treated with jinfukang] results in increased expression of SSH3 mRNA (PMID 27392435)
- [Cisplatin co-treated with jinfukang] results in increased expression of SSR4P1 mRNA (PMID 27392435)
- [Cisplatin co-treated with jinfukang] results in increased expression of SSTR5 mRNA (PMID 27392435)
- Cisplatin affects the reaction [Piroxicam results in decreased expression of SSX2IP mRNA] (PMID 21858171)
- [Cisplatin co-treated with jinfukang] results in decreased expression of ST3GAL1 mRNA (PMID 27392435)
- [Cisplatin co-treated with jinfukang] results in increased expression of ST3GAL4 mRNA (PMID 27392435)
- [Cisplatin co-treated with jinfukang] results in decreased expression of ST6GALNAC3 mRNA (PMID 27392435)
- [Cisplatin co-treated with jinfukang] results in decreased expression of STAC mRNA (PMID 27392435)
- Cisplatin promotes the reaction [jinfukang results in decreased expression of STAG1 mRNA] (PMID 27392435)
- jinfukang promotes the reaction [Cisplatin results in decreased expression of STAG1 mRNA] (PMID 27392435)
- [Cisplatin co-treated with jinfukang] results in increased expression of STAG3L3 mRNA (PMID 27392435)
- [Cisplatin co-treated with jinfukang] results in decreased expression of STAMBPL1 mRNA (PMID 27392435)
- [Cisplatin co-treated with jinfukang] results in decreased expression of STARD13 mRNA (PMID 27392435)
- [Cisplatin co-treated with jinfukang] results in increased expression of STARD4 mRNA (PMID 27392435)
- [Cisplatin co-treated with jinfukang] results in increased expression of STARD5 mRNA (PMID 27392435)
- STAT1 protein modified form results in increased susceptibility to Cisplatin (PMID 21571862)
- STAT1 results in decreased susceptibility to Cisplatin (PMID 21571862)
- [Cisplatin co-treated with jinfukang] results in increased expression of STAT2 mRNA (PMID 27392435)
- Carbidopa inhibits the reaction [Cisplatin results in increased phosphorylation of STAT3 protein] (PMID 34560070)
- Nicotine inhibits the reaction [Cisplatin results in decreased activity of STAT3 protein] (PMID 20106947)
- [Piroxicam co-treated with Cisplatin] results in decreased expression of STAT3 mRNA (PMID 21858171)
- [sarpogrelate co-treated with Carbidopa] inhibits the reaction [Cisplatin results in increased phosphorylation of STAT3 protein] (PMID 34560070)
- sarpogrelate inhibits the reaction [Cisplatin results in increased phosphorylation of STAT3 protein] (PMID 34560070)
- STAT3 protein affects the susceptibility to Cisplatin (PMID 34656559)
- STAT3 protein results in decreased susceptibility to Cisplatin (PMID 20106947, 21549414)
- STAT3 results in decreased susceptibility to Cisplatin (PMID 21909139)
- [Cisplatin co-treated with jinfukang] results in increased expression of STAT4 mRNA (PMID 27392435)
- [Arsenic Trioxide co-treated with Cisplatin] results in decreased phosphorylation of STAT5 protein (PMID 29944906)
- [Cisplatin co-treated with jinfukang] results in increased expression of STAT6 mRNA (PMID 27392435)
- [Cisplatin co-treated with jinfukang] results in decreased expression of STC1 mRNA (PMID 27392435)
- [Piroxicam co-treated with Cisplatin] results in decreased expression of STC2 mRNA (PMID 21858171)
- [Cisplatin co-treated with Panobinostat] affects the expression of STEAP1 mRNA (PMID 21791302)
- STEAP1 protein affects the susceptibility to Cisplatin (PMID 16217747)
- [Cisplatin co-treated with jinfukang] results in increased expression of STEAP2 mRNA (PMID 27392435)
- [Cisplatin co-treated with jinfukang] results in increased expression of STEAP3 mRNA (PMID 27392435)
- [Cisplatin co-treated with jinfukang] results in increased expression of STK11 mRNA (PMID 27392435)
- [Cisplatin results in increased phosphorylation of TP63 protein alternative form] which results in increased degradation of STK11 protein alternative form (PMID 21191146)
- lactacystin inhibits the reaction [[Cisplatin results in increased phosphorylation of TP63 protein alternative form] which results in increased degradation of STK11 protein] (PMID 21191146)
- Cisplatin promotes the reaction [TP53 protein binds to STK17A promoter] (PMID 21489989)
- Cisplatin promotes the reaction [TP53 protein results in increased expression of STK17A mRNA] (PMID 21489989)
- [Cisplatin co-treated with jinfukang] results in decreased expression of STK17B mRNA (PMID 27392435)
- [Cisplatin co-treated with jinfukang] results in decreased expression of STK32B mRNA (PMID 27392435)
- [Cisplatin co-treated with jinfukang] results in decreased expression of STK38L mRNA (PMID 27392435)
- [Piroxicam co-treated with Cisplatin] results in increased expression of STK39 mRNA (PMID 21858171)
- [Cisplatin co-treated with jinfukang] results in increased expression of STMN1 mRNA (PMID 27392435)
- [Cisplatin co-treated with jinfukang] results in increased expression of STMN3 mRNA (PMID 27392435)
- [Cisplatin co-treated with jinfukang] results in increased expression of STN1 mRNA (PMID 27392435)
- [Cisplatin co-treated with Panobinostat] affects the expression of STON1 mRNA (PMID 21791302)
- [Cisplatin co-treated with jinfukang] results in increased expression of STOX2 mRNA (PMID 27392435)
- [Cisplatin co-treated with jinfukang] results in increased expression of STRA6 mRNA (PMID 27392435)
- [Cisplatin co-treated with jinfukang] results in increased expression of STRADA mRNA (PMID 27392435)
- STRADA results in decreased susceptibility to Cisplatin (PMID 21652733)
- [Cisplatin co-treated with jinfukang] results in increased expression of STRADB mRNA (PMID 27392435)
- [Cisplatin co-treated with jinfukang] results in decreased expression of STS mRNA (PMID 27392435)
- [Cisplatin co-treated with jinfukang] results in increased expression of STX10 mRNA (PMID 27392435)
- [Cisplatin co-treated with jinfukang] results in decreased expression of STX11 mRNA (PMID 27392435)
- [Cisplatin co-treated with jinfukang] results in decreased expression of STX8 mRNA (PMID 27392435)
- [Cisplatin co-treated with jinfukang] results in decreased expression of STXBP6 mRNA (PMID 27392435)
- [Cisplatin co-treated with jinfukang] results in decreased expression of STYK1 mRNA (PMID 27392435)
- [Cisplatin co-treated with jinfukang] results in increased expression of SUGCT mRNA (PMID 27392435)
- SULF1 protein results in increased susceptibility to Cisplatin (PMID 17310998)
- [Cisplatin co-treated with jinfukang] results in increased expression of SULF2 mRNA (PMID 27392435)
- [Cisplatin co-treated with Panobinostat] affects the expression of SULF2 mRNA (PMID 21791302)
- [Cisplatin co-treated with jinfukang] results in increased expression of SULT1A1 mRNA (PMID 27392435)
- SULT1A1 protein affects the susceptibility to Cisplatin (PMID 16217747)
- SULT1A2 protein affects the susceptibility to Cisplatin (PMID 16217747)
- [Cisplatin co-treated with jinfukang] results in decreased expression of SULT2B1 mRNA (PMID 27392435)
- [Cisplatin co-treated with jinfukang] results in increased expression of SUMF2 mRNA (PMID 27392435)
- [Cisplatin co-treated with jinfukang] results in decreased expression of SUPT3H mRNA (PMID 27392435)
- [Cisplatin co-treated with jinfukang] results in decreased expression of SUSD1 mRNA (PMID 27392435)
- [Cisplatin co-treated with jinfukang] results in increased expression of SUSD2 mRNA (PMID 27392435)
- [Cisplatin co-treated with jinfukang] results in increased expression of SUSD6 mRNA (PMID 27392435)
- [Cisplatin co-treated with jinfukang] results in decreased expression of SVEP1 mRNA (PMID 27392435)
- SWAP70 protein affects the susceptibility to Cisplatin (PMID 16217747)
- SYBU protein affects the susceptibility to Cisplatin (PMID 16217747)
- [Cisplatin co-treated with jinfukang] results in increased expression of SYCE1L mRNA (PMID 27392435)
- [Cisplatin co-treated with jinfukang] results in decreased expression of SYDE2 mRNA (PMID 27392435)
- [Cisplatin co-treated with jinfukang] results in increased expression of SYK mRNA (PMID 27392435)
- [Cisplatin co-treated with jinfukang] results in decreased expression of SYNE1 mRNA (PMID 27392435)
- [Cisplatin co-treated with jinfukang] results in increased expression of SYNE2 mRNA (PMID 27392435)
- [Cisplatin co-treated with jinfukang] results in decreased expression of SYNE4 mRNA (PMID 27392435)
- [Cisplatin co-treated with jinfukang] results in decreased expression of SYNJ1 mRNA (PMID 27392435)
- SYNJ2 protein affects the susceptibility to Cisplatin (PMID 16217747)
- [Cisplatin co-treated with jinfukang] results in increased expression of SYNM mRNA (PMID 27392435)
- [Cisplatin co-treated with jinfukang] results in decreased expression of SYNPO mRNA (PMID 27392435)
- [Cisplatin co-treated with jinfukang] results in decreased expression of SYP mRNA (PMID 27392435)
- [Cisplatin co-treated with jinfukang] results in decreased expression of SYT1 mRNA (PMID 27392435)
- [Cisplatin co-treated with jinfukang] results in increased expression of SYT13 mRNA (PMID 27392435)
- [Cisplatin co-treated with jinfukang] results in increased expression of SYT17 mRNA (PMID 27392435)
- [Cisplatin co-treated with jinfukang] results in increased expression of SYT8 mRNA (PMID 27392435)
- [Cisplatin co-treated with jinfukang] results in increased expression of SYTL1 mRNA (PMID 27392435)
- [Cisplatin co-treated with jinfukang] results in decreased expression of TAF1A mRNA (PMID 27392435)
- [Cisplatin co-treated with jinfukang] results in decreased expression of TAF1D mRNA (PMID 27392435)
- [Cisplatin co-treated with jinfukang] results in decreased expression of TAF2 mRNA (PMID 27392435)
- [Cisplatin co-treated with jinfukang] results in decreased expression of TAF4B mRNA (PMID 27392435)
- [Cisplatin co-treated with jinfukang] results in decreased expression of TAFA5 mRNA (PMID 27392435)
- [Cisplatin co-treated with jinfukang] results in decreased expression of TAGLN mRNA (PMID 27392435)
- [Cisplatin co-treated with jinfukang] results in decreased expression of TAGLN2 mRNA (PMID 27392435)
- [Cisplatin co-treated with jinfukang] results in increased expression of TALDO1 mRNA (PMID 27392435)
- [Cisplatin co-treated with jinfukang] results in decreased expression of TANC2 mRNA (PMID 27392435)
- [Cisplatin co-treated with jinfukang] results in increased expression of TAP1 mRNA (PMID 27392435)
- TAPBP protein affects the susceptibility to Cisplatin (PMID 38992170)
- [Cisplatin co-treated with jinfukang] results in decreased expression of TAPT1 mRNA (PMID 27392435)
- [Cisplatin co-treated with jinfukang] results in increased expression of TARBP1 mRNA (PMID 27392435)
- [Cisplatin co-treated with jinfukang] results in decreased expression of TARS3 mRNA (PMID 27392435)
- [Cisplatin co-treated with jinfukang] results in decreased expression of TAS1R3 mRNA (PMID 27392435)
- [Cisplatin co-treated with jinfukang] results in decreased expression of TAS2R10 mRNA (PMID 27392435)
- [Cisplatin co-treated with jinfukang] results in decreased expression of TAS2R14 mRNA (PMID 27392435)
- [Cisplatin co-treated with jinfukang] results in increased expression of TAS2R31 mRNA (PMID 27392435)
- [Cisplatin co-treated with jinfukang] results in increased expression of TATDN3 mRNA (PMID 27392435)
- [Cisplatin co-treated with jinfukang] results in increased expression of TAX1BP3 mRNA (PMID 27392435)
- [Cisplatin co-treated with jinfukang] results in increased expression of TBC1D10A mRNA (PMID 27392435)
- [Cisplatin co-treated with jinfukang] results in increased expression of TBC1D14 mRNA (PMID 27392435)
- [Cisplatin co-treated with jinfukang] results in increased expression of TBC1D17 mRNA (PMID 27392435)
- [Cisplatin co-treated with jinfukang] results in decreased expression of TBC1D19 mRNA (PMID 27392435)
- [Cisplatin co-treated with jinfukang] results in increased expression of TBC1D2 mRNA (PMID 27392435)
- [Cisplatin co-treated with jinfukang] results in decreased expression of TBC1D22B mRNA (PMID 27392435)
- [Cisplatin co-treated with jinfukang] results in increased expression of TBC1D31 mRNA (PMID 27392435)
- [Cisplatin co-treated with jinfukang] results in increased expression of TBC1D4 mRNA (PMID 27392435)
- [Cisplatin co-treated with jinfukang] results in increased expression of TBC1D8 mRNA (PMID 27392435)
- [Cisplatin co-treated with jinfukang] results in increased expression of TBX15 mRNA (PMID 27392435)
- [Cisplatin co-treated with jinfukang] results in decreased expression of TBX19 mRNA (PMID 27392435)
- Cisplatin promotes the reaction [jinfukang results in decreased expression of TBX20 mRNA] (PMID 27392435)
- jinfukang promotes the reaction [Cisplatin results in decreased expression of TBX20 mRNA] (PMID 27392435)
- [Cisplatin co-treated with jinfukang] results in increased expression of TCEA2 mRNA (PMID 27392435)
- [Cisplatin co-treated with jinfukang] results in increased expression of TCEA3 mRNA (PMID 27392435)
- [Cisplatin co-treated with jinfukang] results in increased expression of TCEAL8 mRNA (PMID 27392435)
- [Cisplatin co-treated with jinfukang] results in decreased expression of TCERG1 mRNA (PMID 27392435)
- [Cisplatin co-treated with jinfukang] results in decreased expression of TCF12 mRNA (PMID 27392435)
- [Cisplatin co-treated with jinfukang] results in decreased expression of TCF4 mRNA (PMID 27392435)
- [Cisplatin co-treated with jinfukang] results in decreased expression of TCF7L1 mRNA (PMID 27392435)
- [Cisplatin co-treated with jinfukang] results in decreased expression of TCF7L2 mRNA (PMID 27392435)
- Cisplatin promotes the reaction [jinfukang results in decreased expression of TCF7L2 mRNA] (PMID 27392435)
- jinfukang promotes the reaction [Cisplatin results in decreased expression of TCF7L2 mRNA] (PMID 27392435)
- [Cisplatin co-treated with jinfukang] results in decreased expression of TCIM mRNA (PMID 27392435)
- [Cisplatin co-treated with jinfukang] results in increased expression of TCIRG1 mRNA (PMID 27392435)
- [Cisplatin co-treated with jinfukang] results in increased expression of TCN2 mRNA (PMID 27392435)
- [Cisplatin co-treated with jinfukang] results in increased expression of TCP11L2 mRNA (PMID 27392435)
- [Cisplatin co-treated with jinfukang] results in decreased expression of TCTN2 mRNA (PMID 27392435)
- [Cisplatin results in decreased susceptibility to Cisplatin] which results in increased expression of TDP1 mRNA (PMID 30871063)
- [Cisplatin results in decreased susceptibility to Cisplatin] which results in increased expression of TDP2 mRNA (PMID 30871063)
- [Cisplatin co-treated with jinfukang] results in decreased expression of TEAD1 mRNA (PMID 27392435)
- [Cisplatin co-treated with jinfukang] results in increased expression of TEAD3 mRNA (PMID 27392435)
- [Cisplatin co-treated with jinfukang] results in decreased expression of TEAD4 mRNA (PMID 27392435)
- [Cisplatin co-treated with jinfukang] results in increased expression of TEDC2 mRNA (PMID 27392435)
- [Cisplatin results in decreased susceptibility to Cisplatin] which results in increased expression of TEK mRNA (PMID 30871063)
- [Cisplatin co-treated with jinfukang] results in decreased expression of TENM3 mRNA (PMID 27392435)
- TENT5A protein affects the susceptibility to Cisplatin (PMID 16217747)
- [Cisplatin co-treated with jinfukang] results in decreased expression of TENT5B mRNA (PMID 27392435)
- [Cisplatin co-treated with Panobinostat] affects the expression of TEP1 mRNA (PMID 21791302)
- Cisplatin promotes the reaction [Piroxicam results in decreased expression of TERF2 mRNA] (PMID 21858171)
- [Cisplatin co-treated with Quercetin] results in decreased activity of TERT protein (PMID 16082193)
- Cisplatin results in increased expression of and results in decreased activity of TERT protein (PMID 17923759)
- [Decitabine results in decreased activity of TERT protein] which results in increased susceptibility to Cisplatin (PMID 18021753)
- TERT protein mutant form results in increased susceptibility to Cisplatin (PMID 12488552)
- [Cisplatin co-treated with jinfukang] results in decreased expression of TES mRNA (PMID 27392435)
- [Cisplatin co-treated with jinfukang] results in decreased expression of TESC mRNA (PMID 27392435)
- [Cisplatin co-treated with jinfukang] results in decreased expression of TET2 mRNA (PMID 27392435)
- [Cisplatin co-treated with jinfukang] results in decreased expression of TET3 mRNA (PMID 27392435)
- [Cisplatin co-treated with jinfukang] results in increased expression of TEX101 mRNA (PMID 27392435)
- [Cisplatin co-treated with jinfukang] results in decreased expression of TEX22 mRNA (PMID 27392435)
- [Cisplatin co-treated with jinfukang] results in increased expression of TEX264 mRNA (PMID 27392435)
- [Cisplatin co-treated with jinfukang] results in increased expression of TEX9 mRNA (PMID 27392435)
- [Decitabine results in increased expression of TFAP2A protein] which results in increased susceptibility to Cisplatin (PMID 16204029)
- TFAP2A protein affects the susceptibility to Cisplatin (PMID 16217747)
- [TFAP2A protein co-treated with TP53 gene mutant form] results in decreased susceptibility to Cisplatin (PMID 21489314)
- TFAP2A protein results in increased susceptibility to Cisplatin (PMID 16204029, 21489314)
- [Cisplatin co-treated with jinfukang] results in decreased expression of TFAP2A-AS1 mRNA (PMID 27392435)
- [Cisplatin co-treated with jinfukang] results in decreased expression of TFAP2E mRNA (PMID 27392435)
- TFB1M protein affects the susceptibility to Cisplatin (PMID 16217747)
- [Cisplatin co-treated with jinfukang] results in decreased expression of TFB2M mRNA (PMID 27392435)
- [Cisplatin co-treated with jinfukang] results in decreased expression of TFPI mRNA (PMID 27392435)
- [Cisplatin co-treated with jinfukang] results in decreased expression of TFPI2 mRNA (PMID 27392435)
- [Cisplatin results in decreased susceptibility to Cisplatin] which results in increased expression of TFPI2 mRNA (PMID 30871063)
